TEF4 (SGD:S000001564)
Organism: Saccharomyces cerevisiae S288C
Type: Gene Ontology causal activity model

Annotated activities:
- TEF4 has guanyl-nucleotide exchange factor activity [direct assay: PMID 3528160]
- TEF4 acts in translational elongation [direct assay: PMID 3528160]
- TEF4 has translation elongation factor activity [author statement supported by traceable reference: PMID 9841679]
Other statements:
- TEF4 (located in cytoplasmic stress granule) [direct assay: PMID 23451152]
- TEF4 (located in cytoplasmic stress granule) [high throughput direct assay: PMID 26777405]
- TEF4 (located in mitochondrion) [high throughput direct assay: PMID 16823961]
- TEF4 (located in ribosome) [author statement supported by traceable reference: PMID 9841679]